vitamin B1 metabolism (BRENDA pathway; reactions matched in BKMS-react)

1. pyruvate + D-glyceraldehyde 3-phosphate = 1-deoxy-D-xylulose 5-phosphate + CO2
   enzyme: 1-deoxy-D-xylulose-5-phosphate synthase (EC 2.2.1.7) [Escherichia coli K-12 dxs; Arabidopsis thaliana DXS; Bacillus subtilis subsp. subtilis str. 168 dxs]
   note: natural substrates
   ids: KEGG R05636; MetaCyc DXS-RXN; SABIO-RK 5234; BRENDA BR37092,BS260856
2. 4-amino-2-methyl-5-(diphosphomethyl)pyrimidine + 2-[(2R,5Z)-2-carboxy-4-methylthiazol-5(2H)-ylidene]ethyl phosphate = diphosphate + thiamine phosphate + CO2
   enzyme: thiamine phosphate synthase (EC 2.5.1.3) [Saccharomyces cerevisiae S288C THI6; Escherichia coli K-12 thiE; Arabidopsis thaliana TH1; Bacillus subtilis subsp. subtilis str. 168 thiE]
   note: Studies with the enzyme from Bacillus subtilis suggested that the preferred substrate for the enzyme in vivo is |FRAME: CPD-13576| |CITS: [21534620]|. However, the enzyme also accepts |FRAME:THZ-P| with similar efficiency.; natural substrates
   ids: MetaCyc RXN-12611; BRENDA BR47665
3. ATP + 4-methyl-5-(2-hydroxyethyl)thiazole = ADP + 4-methyl-5-(2-phosphooxyethyl)thiazole
   enzyme: hydroxyethylthiazole kinase (EC 2.7.1.50) [Saccharomyces cerevisiae S288C THI6; Escherichia coli K-12 thiM; Arabidopsis thaliana THIM; Bacillus subtilis subsp. subtilis str. 168 thiM]
   note: natural substrates
   ids: KEGG R04448; MetaCyc THIAZOLSYN3-RXN; BRENDA BR47785
4. ATP + [ThiS] = diphosphate + adenylyl-[ThiS]
   enzyme: sulfur carrier protein ThiS adenylyltransferase (EC 2.7.7.73) [Escherichia coli K-12 thiF; Bacillus subtilis subsp. subtilis str. 168 thiF]
   note: natural substrates, protein
   ids: MetaCyc RXN-9789; BRENDA BR49425
5. 5-amino-1-(5-phospho-D-ribosyl)imidazole + S-adenosyl-L-methionine = 4-amino-2-methyl-5-(phosphooxymethyl)pyrimidine + 5'-deoxyadenosine + L-methionine + formate + CO
   enzyme: phosphomethylpyrimidine synthase (EC 4.1.99.17) [Escherichia coli K-12 thiC; Arabidopsis thaliana THIC; Bacillus subtilis subsp. subtilis str. 168 thiC]
   note: natural substrates
   ids: KEGG R03472; MetaCyc PYRIMSYN1-RXN; BRENDA BR49773
6. L-tyrosine + S-adenosyl-L-methionine + NADPH = 2-iminoacetate + 4-methylphenol + 5'-deoxyadenosine + L-methionine + NADP+ + H+
   enzyme: 2-iminoacetate synthase (EC 4.1.99.19) [Escherichia coli K-12 thiH]
   note: natural substrates
   ids: MetaCyc RXN-11319; BRENDA BR49775
7. NAD+ + glycine + [ADP-thiazole synthase]-L-cysteine = nicotinamide + ADP-5-ethyl-4-methylthiazole-2-carboxylate + [ADP-thiazole synthase]-dehydroalanine + 3 H2O
   enzyme: cysteine-dependent adenosine diphosphate thiazole synthase (EC 2.4.2.60) [Saccharomyces cerevisiae S288C THI4; Arabidopsis thaliana THI1]
   note: natural substrates
   ids: BRENDA BR52385
8. 1-deoxy-D-xylulose 5-phosphate + 2-iminoacetate + thiocarboxy-adenylate-[sulfur-carrier protein ThiS] = 2-[(2R,5Z)-2-carboxy-4-methylthiazol-5(2H)-ylidene]ethyl phosphate + [sulfur-carrier protein ThiS] + 2 H2O
   enzyme: thiazole synthase (EC 2.8.1.10) [Escherichia coli K-12 thiG; Bacillus subtilis subsp. subtilis str. 168 thiG]
   note: natural substrates, protein
   ids: BRENDA BS416005
9. ATP + thiamine phosphate = ADP + thiamine diphosphate
   enzyme: thymidine kinase (EC 2.7.1.21) [Homo sapiens TK1, TK2; Mus musculus Tk1, Tk2; Escherichia coli K-12 tdk; Arabidopsis thaliana TK1A, TK1B; Bacillus subtilis subsp. subtilis str. 168 tdk]; T2-induced deoxynucleotide kinase (EC 2.7.4.12); (deoxy)nucleoside-phosphate kinase (EC 2.7.4.13); thiamine-phosphate kinase (EC 2.7.4.16) [Escherichia coli K-12 thiL; Bacillus subtilis subsp. subtilis str. 168 thiL]; adenylate kinase (EC 2.7.4.3) [Homo sapiens AK1, AK2, AK5, AK6, AK7, AK8; Mus musculus Ak1, Ak2, Ak5, Ak6, Ak7, Ak8; Saccharomyces cerevisiae S288C ADK1, FAP7; Escherichia coli K-12 adk; Arabidopsis thaliana ADK, At5g47840, ADK2, ADK1, At5g35170, At2g39270, AAK6, At3g01820; Bacillus subtilis subsp. subtilis str. 168 adk]; nucleoside-phosphate kinase (EC 2.7.4.4) [Homo sapiens AK1, AK4, AK9; Mus musculus Ak1, Ak4, Ak9]; guanylate kinase (EC 2.7.4.8) [Homo sapiens GUK1; Mus musculus Guk1; Saccharomyces cerevisiae S288C GUK1; Escherichia coli K-12 gmk; Arabidopsis thaliana GK-1, GK-2, GK3; Bacillus subtilis subsp. subtilis str. 168 gmk]; dTMP kinase (EC 2.7.4.9) [Homo sapiens DTYMK; Mus musculus Dtymk; Saccharomyces cerevisiae S288C CDC8; Escherichia coli K-12 tmk; Arabidopsis thaliana ZEU1; Bacillus subtilis subsp. subtilis str. 168 tmk]
   note: natural substrates
   ids: KEGG R00617,R02094; MetaCyc DTMPKI-RXN,THI-P-KIN-RXN; SABIO-RK 1007,14622,91; BRENDA BR47844,BR48076
10. thiamine phosphate + H2O = thiamine + phosphate
   enzyme: alkaline phosphatase (EC 3.1.3.1) [Homo sapiens ALPP, ALPI, ALPG, ALPL; Mus musculus Iap, Alpg, Alpl; Saccharomyces cerevisiae S288C PHO8; Escherichia coli K-12 phoA; Bacillus subtilis subsp. subtilis str. 168 phoB, phoA, phoD]; thiamine phosphate phosphatase (EC 3.1.3.100) [Arabidopsis thaliana At4g29530, TH2]; acid phosphatase (EC 3.1.3.2) [Homo sapiens ACP7, ACP5, ACP1, ACP2, ACP3; Mus musculus Acp7, Acp5, Acp1, Acp2, Acp3; Saccharomyces cerevisiae S288C PHO3, PHO5, PHO11, PHO12, DIA3, LTP1; Escherichia coli K-12 aphA; Arabidopsis thaliana PAP10, PAP11, PAP12, PAP13, PAP15, PAP17, PAP18, PAP19, PAP20, PAP21, PAP22, PAP23]
   note: natural substrates
   ids: KEGG R02135; MetaCyc RXNQT-4191; BRENDA BR51620
11. 4-amino-2-methyl-5-(diphosphooxymethyl)pyrimidine + 4-methyl-5-(2-phosphooxyethyl)thiazole = diphosphate + thiamine phosphate
   enzyme: thiamine phosphate synthase (EC 2.5.1.3) [Saccharomyces cerevisiae S288C THI6; Escherichia coli K-12 thiE; Arabidopsis thaliana TH1; Bacillus subtilis subsp. subtilis str. 168 thiE]
   note: natural substrates
   ids: KEGG R03223; MetaCyc THI-P-SYN-RXN; SABIO-RK 3049; BRENDA BR51526
12. ATP + 4-amino-2-methyl-5-(phosphooxymethyl)pyrimidine = ADP + 4-amino-2-methyl-5-(diphosphooxymethyl)pyrimidine
   enzyme: hydroxymethylpyrimidine kinase (EC 2.7.1.49) [Saccharomyces cerevisiae S288C THI20, THI21; Escherichia coli K-12 thiD; Arabidopsis thaliana TH1; Bacillus subtilis subsp. subtilis str. 168 thiD]; phosphooxymethylpyrimidine kinase (EC 2.7.4.7) [Saccharomyces cerevisiae S288C THI20, THI21; Escherichia coli K-12 thiD; Bacillus subtilis subsp. subtilis str. 168 thiD]
   note: natural substrates
   ids: KEGG R04509; MetaCyc PYRIMSYN3-RXN; BRENDA BR48075
13. ATP + thiamine = ADP + thiamine phosphate
   enzyme: thiamine kinase (EC 2.7.1.89) [Escherichia coli K-12 thiK]
   note: natural substrates
   ids: KEGG R02134; MetaCyc THIKIN-RXN; BRENDA BR47814
14. ATP + thiamine = AMP + thiamine diphosphate
   enzyme: thiamine diphosphokinase (EC 2.7.6.2) [Saccharomyces cerevisiae S288C THI80; Arabidopsis thaliana TPK1, TPK2; Bacillus subtilis subsp. subtilis str. 168 thiN]
   note: natural substrates
   ids: KEGG R00619; MetaCyc THIAMIN-PYROPHOSPHOKINASE-RXN; BRENDA BR47855
15. thiamine + H2O = 4-amino-5-hydroxymethyl-2-methylpyrimidine + 5-(2-hydroxyethyl)-4-methylthiazole
   enzyme: aminopyrimidine aminohydrolase (EC 3.5.99.2) [Saccharomyces cerevisiae S288C THI20; Arabidopsis thaliana TH2, TENA_E; Bacillus subtilis subsp. subtilis str. 168 tenA]
   note: natural substrates
   ids: KEGG R02133; MetaCyc THIAMINASE-RXN; BRENDA BR49840
16. ATP + 4-amino-5-hydroxymethyl-2-methylpyrimidine = ADP + 4-amino-2-methyl-5-(phosphooxymethyl)pyrimidine
   enzyme: pyridoxal kinase (EC 2.7.1.35) [Homo sapiens PDXK; Mus musculus Pdxk; Saccharomyces cerevisiae S288C BUD16, BUD17; Escherichia coli K-12 pdxK, pdxY; Arabidopsis thaliana PK; Bacillus subtilis subsp. subtilis str. 168 pdxK]; hydroxymethylpyrimidine kinase (EC 2.7.1.49) [Saccharomyces cerevisiae S288C THI20, THI21; Escherichia coli K-12 thiD; Arabidopsis thaliana TH1; Bacillus subtilis subsp. subtilis str. 168 thiD]; phosphooxymethylpyrimidine kinase (EC 2.7.4.7) [Saccharomyces cerevisiae S288C THI20, THI21; Escherichia coli K-12 thiD; Bacillus subtilis subsp. subtilis str. 168 thiD]
   note: natural substrates
   ids: KEGG R03471; MetaCyc OHMETPYRKIN-RXN; SABIO-RK 3265; BRENDA BR47783
Gene names in square brackets are Swiss-Prot proteins with that EC number.